Complex: ADRB2-Oprd1 complex
Organism: Mammalia
Source: CORUM 5.0

Subunits:
1. ADRB2
2. Oprd1